JPT1 (Homo sapiens): relations recorded in Comparative Toxicogenomics Database
This database curates links between chemicals and genes. Its gene-to-gene pairs are inferred by rule, often only because both genes are linked to the same chemical, so the cited papers may not show a direct effect.

JPT1 has its expression controlled by NOG [PMID 27188386]; PPARA [PMID 19710929].
JPT1 is affected by (-)-demecolcine [PMID 23649840]; 2-methylcholine [PMID 21179406]; Arsenic Trioxide [PMID 22521957]; FR900359 [PMID 37730182]; Lactic Acid [PMID 30851411]; N-Nitrosopyrrolidine [PMID 32234424]; Vincristine [PMID 23649840]; all-trans-retinoic acid [PMID 33167477]; aristolochic acid A [PMID 33212167]; atrazine [PMID 22378314]; benzo[a]pyrene [PMID 26238291, 27901495]; bisphenol A [PMID 29275510, 35598803, 37567409]; butanal [PMID 26079696]; cisplatin [PMID 27392435]; cobalt dichloride [PMID 19320972, 19376846]; copper(II) oxide [PMID 22077320]; copper(II) sulfate [PMID 19549813]; cyclosporin A [PMID 20106945, 25562108, 27989131]; diuron [PMID 35967413]; dorsomorphin [PMID 27188386]; doxorubicin [PMID 29803840]; irinotecan [PMID 18927307]; ivermectin [PMID 32959892]; methyl methanesulfonate [PMID 23649840]; methylmercury chloride [PMID 28001369].
JPT1 is affected by nickel atom [PMID 25583101]; okadaic acid [PMID 23561263]; paracetamol [PMID 22230336, 29067470]; pirinixic acid [PMID 19710929]; sodium arsenite [PMID 34032870]; sunitinib [PMID 31533062]; temozolomide [PMID 31758290]; trichostatin A [PMID 28542535]; tunicamycin [PMID 22378314]; urethane [PMID 28818685]; valproic acid [PMID 23179753, 25979313, 26272509, 27188386].